Regulog: LexA - Staphylococcaceae
Species: Staphylococcaceae
Database: RegPrecise 3
Biological process: SOS response
Effector: DNA damage
Regulator family: LexA
Regulator type: Transcription factor
Regulation mode: repressor
Genomes: Staphylococcus aureus subsp. aureus N315 (16 genes); Staphylococcus epidermidis ATCC 12228 (16 genes); Staphylococcus haemolyticus JCSC1435 (16 genes); Staphylococcus saprophyticus subsp. saprophyticus ATCC 15305 (16 genes); Staphylococcus carnosus subsp. carnosus TM300 (14 genes); Macrococcus caseolyticus JCSC5402 (8 genes); Staphylococcus capitis SK14 (16 genes)
Most common sites: AAACGAACGTACGTTTGTAG, CCTAGAACATTTGTTTGTAT, ATACGAACAAATATTCGCAA, CCTAGAACGTTTGTTTGTAT, AAACGAACGTACGTTTGCAG, TAACGAACAAATGTTTGTTT

Regulated gene orthologs, most conserved first:
- parE (DNA topoisomerase IV subunit B): 7 of 7 genomes (SA1188, SE1036, SH1554, SSP1404, Sca_0995, MCCL_1011, STACA0001_1601)
- parC (DNA topoisomerase IV subunit A): 7 of 7 genomes (SA1189, SE1037, SH1553, SSP1403, Sca_0996, MCCL_1012, STACA0001_1602)
- uvrB (excinuclease ABC subunit B): 7 of 7 genomes (SA0713, SE0541, SH2131, SSP1959, Sca_0407, MCCL_0509, STACA0001_0273)
- uvrA (exinuclease ABC subunit A): 7 of 7 genomes (SA0714, SE0542, SH2130, SSP1958, Sca_0408, MCCL_0510, STACA0001_0272)
- recA (recombinase A): 7 of 7 genomes (SA1128, SE0963, SH1628, SSP1480, Sca_0926, MCCL_0875, STACA0001_2334)
- lexA (SOS regulatory LexA protein): 6 of 7 genomes (SA1174, SE1022, SH1568, Sca_0980, MCCL_0995, STACA0001_1582)
- SA1975 (predicted membrane-bound hydrolase): 6 of 7 genomes (SA1975, SE1762, SH0869, SSP0715, Sca_1672, STACA0001_1306)
- SA1974 (UDP-N-acetylglucosamine pyrophosphorylase): 6 of 7 genomes (SA1974, SE1761, SH0870, SSP0716, Sca_1671, STACA0001_1307)
- SA1973 (hemolysin III): 6 of 7 genomes (SA1973, SE1760, SH0871, SSP0717, Sca_1670, STACA0001_1308)
- SA0684 (putative permease): 6 of 7 genomes (SA0684, SE0511, SH2164, SSP1988, Sca_0377, STACA0001_0299)
- SA0683 (7-cyano-7-deazaguanine reductase): 6 of 7 genomes (SA0683, SE0510, SH2165, SSP1989, Sca_0376, STACA0001_0300)
- uvrX (Putative UV-damage repair protein): 6 of 7 genomes (SA1196, SE1046, SH1545, SSP1388, Sca_1008, MCCL_1033)
- sbcD (exonuclease SbcD): 5 of 7 genomes (SA1180, SE1028, SH1562, SSP1412, STACA0001_1593)
- sbcC (exonuclease SbcC): 5 of 7 genomes (SA1181, SE1029, SH1561, SSP1411, STACA0001_1594)
- SA1749 (hypothetical protein): 5 of 7 genomes (SA1749, SE1627, SH1018, SSP0853, STACA0001_1989)
